Organism: Homo sapiens
Source: miRTarBase
Content: experimentally tested microRNA to target interactions; genes are those of the organism named

Weak evidence from HITS-CLIP, PMID 19536157 (9):
ZNF585B, PAX6, OSBPL10, SLFN5, HEY2, KCTD16, SAMD5, STK40, SVOP

Weak evidence from HITS-CLIP, PMID 23313552 (4):
FKBP15, INSIG1, KMT2A, SMC1A

Weak evidence from HITS-CLIP, PMID 23824327 (54):
- PHAX (phosphorylated adaptor for RNA export)
- RBMY1E (RNA binding motif protein Y-linked family 1 member E)
- SLC10A7 (solute carrier family 10 member 7)
- CFAP251 (cilia and flagella associated protein 251)
- DR1 (down-regulator of transcription 1)
- INIP (INTS3 and NABP interacting protein)
- ZNF275 (zinc finger protein 275)
- RALGPS2 (Ral GEF with PH domain and SH3 binding motif 2)
- UBXN2A (UBX domain protein 2A)
- RBMY1B (RNA binding motif protein Y-linked family 1 member B)
- EEF1AKMT2 (EEF1A lysine methyltransferase 2)
- RMDN1 (regulator of microtubule dynamics 1)
- MGAT5 (alpha-1,6-mannosylglycoprotein 6-beta-N-acetylglucosaminyltransferase)
- AFG2A (AAA ATPase AFG2A)
- FAM234B (family with sequence similarity 234 member B)
- CCDC18 (coiled-coil domain containing 18)
- WWC2 (WW and C2 domain containing 2)
- DUSP4 (dual specificity phosphatase 4)
- FSHB (follicle stimulating hormone subunit beta)
- SLC25A45 (solute carrier family 25 member 45)
- RBMY1D (RNA binding motif protein Y-linked family 1 member D)
- PTGR3 (prostaglandin reductase 3)
- BLTP3B (bridge-like lipid transfer protein family member 3B)
- APBB3 (amyloid beta precursor protein binding family B member 3)
- RBMY1A1 (RNA binding motif protein Y-linked family 1 member A1)
- SLC27A4 (solute carrier family 27 member 4)
- BBS9 (Bardet-Biedl syndrome 9)
- TRIM65 (tripartite motif containing 65)
- MECP2 (methyl-CpG binding protein 2)
- TYW5 (tRNA-yW synthesizing protein 5)
- CD200 (CD200 molecule)
- RBMY1F (RNA binding motif protein Y-linked family 1 member F)
- STK17B (serine/threonine kinase 17b)
- BTBD3 (BTB domain containing 3)
- PARVB (parvin beta)
- GNPNAT1 (glucosamine-phosphate N-acetyltransferase 1)
- UBE2Z (ubiquitin conjugating enzyme E2 Z)
- POMGNT1 (protein O-linked mannose N-acetylglucosaminyltransferase 1 (beta 1,2-))
- LRP10 (LDL receptor related protein 10)
- ESR1 (estrogen receptor 1)
- SCARB1 (scavenger receptor class B member 1)
- PAX1 (paired box 1)
- BTLA (B and T lymphocyte associated)
- LRRC15 (leucine rich repeat containing 15)
- BAG4 (BAG cochaperone 4)
- RBMY1J (RNA binding motif protein Y-linked family 1 member J)
- SLAMF1 (signaling lymphocytic activation molecule family member 1)
- SLC2A4 (solute carrier family 2 member 4)
- ZMAT4 (zinc finger matrin-type 4)
- RASSF2 (Ras association domain family member 2)
- CD44 (CD44 molecule (IN blood group))
- SLC35B3 (solute carrier family 35 member B3)
- ZNF281 (zinc finger protein 281)
- SMOC2 (SPARC related modular calcium binding 2)

Weak evidence from HITS-CLIP, PMID 24906430 (1):
- FAM241A (family with sequence similarity 241 member A)

Weak evidence from HITS-CLIP, PMID 27418678 (5):
- ARHGAP26 (Rho GTPase activating protein 26)
- COX19 (cytochrome c oxidase assembly factor COX19)
- H2AC12 (H2A clustered histone 12)
- SETD5 (SET domain containing 5)
- SRD5A3 (steroid 5 alpha-reductase 3)

Weak evidence from PAR-CLIP, PMID 20371350 (1):
PTMA

Weak evidence from PAR-CLIP, PMID 21572407 (8):
ADIPOR2, FAM229B, GSG1, MAP2K4, SIGLEC14, SLC6A8, WIPF2, YIPF6

Weak evidence from PAR-CLIP, PMID 22012620 (15):
SREK1IP1, TOGARAM2, STK4, NR2E1, ANGPTL3, SULT1B1, MAP4K5, RBM28, KLRD1, DNAJB4, SPC25, C4orf36, EI24, TMC7, SLC28A2

Weak evidence from PAR-CLIP, PMID 22100165 (1):
- ITGA2 (integrin subunit alpha 2)

Weak evidence from PAR-CLIP, PMID 23446348 (9):
BRCC3, GPR137C, H2AC13, H3C1, NNT, PARP15, PDPK1, XKR9, ZNF783

Weak evidence from PAR-CLIP, PMID 23592263 (7):
- ABL2 (ABL proto-oncogene 2, non-receptor tyrosine kinase)
- CHML (CHM like Rab escort protein)
- FLVCR1 (FLVCR choline and heme transporter 1)
- HAPSTR1 (HUWE1 associated protein modifying stress responses)
- IVNS1ABP (influenza virus NS1A binding protein)
- REL (REL proto-oncogene, NF-kB subunit)
- SFT2D2 (SFT2 domain containing 2)

Weak evidence from PAR-CLIP, PMID 24398324 (3):
- NPHP3 (nephrocystin 3)
- ODF2L (outer dense fiber of sperm tails 2 like)
- ORC4 (origin recognition complex subunit 4)

Weak evidence from PAR-CLIP, PMID 26701625 (4):
- SETD1B (SET domain containing 1B, histone lysine methyltransferase)
- CSNK1A1 (casein kinase 1 alpha 1)
- RHOC (ras homolog family member C)
- NFIC (nuclear factor I C)

Weak evidence from PAR-CLIP, PMID 27292025 (1):
UHMK1

microRNA: hsa-miR-3121-5p
